MNXR100574: Bicarbonate transport (Cl-/HCO3- exchange)

Reaction: hydrogencarbonate [side 1] + chloride [side 2] = hydrogencarbonate [side 2] + chloride [side 1]
Mass and charge balanced. Transport between compartments.
Compounds:
- hydrogencarbonate (MNXM1094693; chebi:17544), CHO3, charge -1, SMILES [H]OC(=O)[O-]
- chloride (MNXM735978; chebi:17996), Cl, charge -1, SMILES [Cl-]

The same reaction in each source database:
- BiGG HCO3_CLt (Bicarbonate transport (Cl-/HCO3- exchange)): Bicarbonate [cytosol] + Chloride [extracellular] = Chloride [cytosol] + Bicarbonate [extracellular]
- Rhea 72363: hydrogencarbonate(in) + chloride(out) = hydrogencarbonate(out) + chloride(in)
- VMH HCO3_CLt: Bicarbonate [extracellular] + Chloride [cytosol] => Bicarbonate [cytosol] + Chloride [extracellular]
